Organism: Staphylococcus haemolyticus

Sub-pathway: 2-amino-4-hydroxy-6-hydroxymethyl-7,8-dihydropteridine diphosphate from 7,8-dihydroneopterin triphosphate
Step 3 of 4: Dihydroneopterin aldolase, gene folB, UniProt Q59920, EC 4.1.2.25, 5.1.99.8
  7,8-dihydroneopterin = 6-hydroxymethyl-7,8-dihydropterin + glycolaldehyde [RHEA:10540]
  7,8-dihydroneopterin = 7,8-dihydromonapterin [RHEA:45328]

Sub-pathway: 7,8-dihydrofolate from 2-amino-4-hydroxy-6-hydroxymethyl-7,8-dihydropteridine diphosphate and 4-aminobenzoate
Step 1 of 2: Dihydropteroate synthase, gene folP, UniProt Q59919, EC 2.5.1.15
  (7,8-dihydropterin-6-yl)methyl diphosphate + 4-aminobenzoate = 7,8-dihydropteroate + diphosphate [RHEA:19949]
  Cofactors: Mg(2+)
  Function: Catalyzes the condensation of para-aminobenzoate (pABA) with 6-hydroxymethyl-7,8-dihydropterin diphosphate (DHPt-PP) to form 7,8-dihydropteroate (H2Pte), the immediate precursor of folate derivatives.

Sub-pathway: 5,6,7,8-tetrahydrofolate from 7,8-dihydrofolate
Step 1 of 1: Dihydrofolate reductase, gene dfrD, UniProt Q54277, EC 1.5.1.3
  (6S)-5,6,7,8-tetrahydrofolate + NADP(+) = 7,8-dihydrofolate + NADPH + H(+) [RHEA:15009]

Pathway: tetrahydrofolate biosynthesis (cofactor biosynthesis) in Staphylococcus haemolyticus.
